Automatic matches of the figure's words to Homo sapiens gene names (unchecked): HES1, NOTCH1, FOXP3, JAG2, JAG1, CD4
Automatic matches of the figure's words to Mus musculus gene names (unchecked): Hes1, Notch1, Foxp3, Jag2, Jag1, Cd4

Caption: Mesenchymal stem cells (MSCs) recruit induced Tregs (iTregs) by activating Notch signaling. When cocultured with CD4+ cells, MSCs induced a T-cell population with a regulatory phenotype (iTregs) (). NOTCH1 pathway is activated in CD4+ T cells cocultured with MSCs. Inhibition of NOTCH1 signaling through γ-secretase inhibitor (GSI)-I or the NOTCH1 neutralizing antibody reduced expression of HES1 and the percentage of MSC-induced CD4+CD25highFOXP3+ cells in vitro ().
Paper: NOTCH and Graft-Versus-Host Disease. Mauro Di Ianni, et al. Front Immunol. 2018;9:1825. PMC6096230, F2
Pathway figure: Notch signaling in mesenchymal stem cells
